# NifA-1 regulon

Organism: Desulfovibrio vulgaris Hildenborough
Source: RegPrecise 3
Regulator type: Transcription factor
Size: 23 genes in 9 operons
Method: comparative genomics reconstruction; positions are relative to the first gene's start codon

Regulated operons:
- glnN. Sites: TTTACATATTTGATAC at -411 (score 4.3); TATACATTTTTGGAAA at -275 (score 4.7); ATTACAATAGTGTCAA at -230 (score 4.6); TTTACTATTTTGAAAG at -178 (score 4.3). Genes: glnN (DVU1258): Glutamine synthetase type III, GlnN (EC 6.3.1.2).
- amtB-glnB-glnD. Site: ACGACAAAAATGCAAA at -159 (score 3.9). Genes: amtB (DVU1231): Ammonium transporter; glnB (DVU1232): Nitrogen regulatory protein P-II; glnD (DVU1233): UTP-GlnB uridylyltransferase, GlnD.
- glnA. Sites: TGAACAACATTGTCAA at -176 (score 3.9); CTTCCAATAATGTAAG at -135 (score 4.8). Genes: glnA (DVU3392): Glutamine synthetase type I (EC 6.3.1.2).
- DVU1952-iorA-iorB-nifA-1. Site: TTGACATTTCTGTAAG at -92 (score 4.9). Genes: DVU1952: hypothetical protein; iorA (DVU1951): indolepyruvate ferredoxin oxidoreductase, alpha subunit, putative; iorB (DVU1950): indolepyruvate ferredoxin oxidoreductase, beta subunit, putative; nifA-1 (DVU1949): transcriptional regulator, NifA subfamily, Fis Family.
- DVU0671. Site: GTTACATTTTTGTAAT at -355 (score 4.8). Genes: DVU0671: Ferredoxin-dependent glutamate synthase.
- DVU3290-DVU3291-DVU3292. Sites: TAGACAAAAATGTTAC at -230 (score 4.2); TTGCCATTTTTGATAT at -178 (score 4). Genes: DVU3290: putative glutamate synthase, large subunit (domain 1); DVU3291: glutamate synthase, iron-sulfur cluster-binding subunit, putative; DVU3292: glutamate synthase alpha subunit domain protein.
- glnQ-DVU2342-gltJ-DVU2340. Sites: TTGTCTTGTTTGTAAA at -403 (score 3.7); ATTACTTTTTTGTCAC at -248 (score 4.1). Genes: glnQ (DVU2343): ABC-type polar amino acid transport system, ATPase component; DVU2342: amino acid ABC transporter, periplasmic amino acid-binding protein; gltJ (DVU2341): amino acid ABC transproter, permease protein, His/Glu/Gln/Arg/opine family; DVU2340: amino acid ABC transporter, permease protein, His/Glu/Gln/Arg/opine family.
- gltB-1-DVU1822-gltB. Site: GTCTCAAAATTGTAAA at -240 (score 4.1). Genes: gltB-1 (DVU1823): Glutamate synthase, large subunit (gltB-1); DVU1822: glutamate synthase, amidotransferase subunit, putative; gltB (DVU1821): Glutamate synthase, large subunit (gltB).
- DVU0753-DVU0752-DVU0751. Sites: TTGACGTTTTTGAAAT at -246 (score 4.1); ATGACAGTTTTGTAAA at -106 (score 4.8). Genes: DVU0753: amino acid ABC transporter, ATP-binding protein; DVU0752: amino acid ABC transporter, amino acid-binding protein; DVU0751: Glutamine-binding periplasmic protein/glutamine transport system permease protein.

Biological process: Nitrogen assimilation
Regulator family: Fis
Regulator locus tag: DVU1949
Regulog: NifA-1 - Desulfovibrionales
